Organism: Chlorobium luteolum (strain DSM 273 / BCRC 81028 / 2530) (Pelodictyon luteolum)

Member: Glucose-6-phosphate isomerase, gene pgi (Plut_1161), UniProt Q3B3Q8, EC 5.3.1.9
  alpha-D-glucose 6-phosphate = beta-D-fructose 6-phosphate [RHEA:11816]
  Location: Cytoplasm
  Function: Catalyzes the reversible isomerization of glucose-6-phosphate to fructose-6-phosphate.
  Evidence for the pathway: by sequence model
Member: Triosephosphate isomerase, gene tpiA (Plut_1464), UniProt Q3B2V8, EC 5.3.1.1
  D-glyceraldehyde 3-phosphate = dihydroxyacetone phosphate [RHEA:18585]
  Location: Cytoplasm
  Function: Involved in the gluconeogenesis. Catalyzes stereospecifically the conversion of dihydroxyacetone phosphate (DHAP) to D-glyceraldehyde-3-phosphate (G3P).
  Evidence for the pathway: by sequence model

Pathway: gluconeogenesis (carbohydrate biosynthesis) in Chlorobium luteolum (strain DSM 273 / BCRC 81028 / 2530) (Pelodictyon luteolum).
